Target: ZBTB12
Organism: Homo sapiens
Identifier: Q9Y330
Protein name: Zinc finger and BTB domain-containing protein 12

Regulation collected from pathway and interaction resources:
1. BIRC6+RPS27A complex activates ZBTB12 [SIGNOR; PMID 34199813]
2. BIRC6+UBA52 complex activates ZBTB12 [SIGNOR; PMID 34199813]
3. BIRC6+UBB complex activates ZBTB12 [SIGNOR; PMID 34199813]
4. BIRC6+UBC complex activates ZBTB12 [SIGNOR; PMID 34199813]
5. RPS27A+UBE2A complex activates ZBTB12 [SIGNOR; PMID 34199813]
6. RPS27A+UBE2B complex activates ZBTB12 [SIGNOR; PMID 34199813]
7. RPS27A+UBE2C complex activates ZBTB12 [SIGNOR; PMID 34199813]
8. RPS27A+UBE2D1 complex activates ZBTB12 [SIGNOR; PMID 34199813]
9. RPS27A+UBE2D2 complex activates ZBTB12 [SIGNOR; PMID 34199813]
10. RPS27A+UBE2D3 complex activates ZBTB12 [SIGNOR; PMID 34199813]
11. RPS27A+UBE2D4 complex activates ZBTB12 [SIGNOR; PMID 34199813]
12. RPS27A+UBE2E1 complex activates ZBTB12 [SIGNOR; PMID 34199813]
13. RPS27A+UBE2E2 complex activates ZBTB12 [SIGNOR; PMID 34199813]
14. RPS27A+UBE2E3 complex activates ZBTB12 [SIGNOR; PMID 34199813]
15. RPS27A+UBE2G1 complex activates ZBTB12 [SIGNOR; PMID 34199813]
16. RPS27A+UBE2G2 complex activates ZBTB12 [SIGNOR; PMID 34199813]
17. RPS27A+UBE2H complex activates ZBTB12 [SIGNOR; PMID 34199813]
18. RPS27A+UBE2I complex activates ZBTB12 [SIGNOR; PMID 34199813]
19. RPS27A+UBE2J1 complex activates ZBTB12 [SIGNOR; PMID 34199813]
20. RPS27A+UBE2J2 complex activates ZBTB12 [SIGNOR; PMID 34199813]
21. RPS27A+UBE2K complex activates ZBTB12 [SIGNOR; PMID 34199813]
22. RPS27A+UBE2L3 complex activates ZBTB12 [SIGNOR; PMID 34199813]
23. RPS27A+UBE2L5 complex activates ZBTB12 [SIGNOR; PMID 34199813]
24. RPS27A+UBE2L6 complex activates ZBTB12 [SIGNOR; PMID 34199813]
25. RPS27A+UBE2M complex activates ZBTB12 [SIGNOR; PMID 34199813]
26. RPS27A+UBE2N complex activates ZBTB12 [SIGNOR; PMID 34199813]
27. RPS27A+UBE2NL complex activates ZBTB12 [SIGNOR; PMID 34199813]
28. RPS27A+UBE2Q1 complex activates ZBTB12 [SIGNOR; PMID 34199813]
29. RPS27A+UBE2Q2 complex activates ZBTB12 [SIGNOR; PMID 34199813]
30. RPS27A+UBE2R2 complex activates ZBTB12 [SIGNOR; PMID 34199813]
31. RPS27A+UBE2S complex activates ZBTB12 [SIGNOR; PMID 34199813]
32. RPS27A+UBE2T complex activates ZBTB12 [SIGNOR; PMID 34199813]
33. RPS27A+UBE2U complex activates ZBTB12 [SIGNOR; PMID 34199813]
34. RPS27A+UBE2V1 complex activates ZBTB12 [SIGNOR; PMID 34199813]
35. RPS27A+UBE2V2 complex activates ZBTB12 [SIGNOR; PMID 34199813]
36. RPS27A+UBE2W complex activates ZBTB12 [SIGNOR; PMID 34199813]
37. RPS27A+UBE2Z complex activates ZBTB12 [SIGNOR; PMID 34199813]
38. UBA52+UBE2A complex activates ZBTB12 [SIGNOR; PMID 34199813]
39. UBA52+UBE2B complex activates ZBTB12 [SIGNOR; PMID 34199813]
40. UBA52+UBE2C complex activates ZBTB12 [SIGNOR; PMID 34199813]
41. UBA52+UBE2D1 complex activates ZBTB12 [SIGNOR; PMID 34199813]
42. UBA52+UBE2D2 complex activates ZBTB12 [SIGNOR; PMID 34199813]
43. UBA52+UBE2D3 complex activates ZBTB12 [SIGNOR; PMID 34199813]
44. UBA52+UBE2D4 complex activates ZBTB12 [SIGNOR; PMID 34199813]
45. UBA52+UBE2E1 complex activates ZBTB12 [SIGNOR; PMID 34199813]
46. UBA52+UBE2E2 complex activates ZBTB12 [SIGNOR; PMID 34199813]
47. UBA52+UBE2E3 complex activates ZBTB12 [SIGNOR; PMID 34199813]
48. UBA52+UBE2G1 complex activates ZBTB12 [SIGNOR; PMID 34199813]
49. UBA52+UBE2G2 complex activates ZBTB12 [SIGNOR; PMID 34199813]
50. UBA52+UBE2H complex activates ZBTB12 [SIGNOR; PMID 34199813]
51. UBA52+UBE2I complex activates ZBTB12 [SIGNOR; PMID 34199813]
52. UBA52+UBE2J1 complex activates ZBTB12 [SIGNOR; PMID 34199813]
53. UBA52+UBE2J2 complex activates ZBTB12 [SIGNOR; PMID 34199813]
54. UBA52+UBE2K complex activates ZBTB12 [SIGNOR; PMID 34199813]
55. UBA52+UBE2L3 complex activates ZBTB12 [SIGNOR; PMID 34199813]
56. UBA52+UBE2L5 complex activates ZBTB12 [SIGNOR; PMID 34199813]
57. UBA52+UBE2L6 complex activates ZBTB12 [SIGNOR; PMID 34199813]
58. UBA52+UBE2M complex activates ZBTB12 [SIGNOR; PMID 34199813]
59. UBA52+UBE2N complex activates ZBTB12 [SIGNOR; PMID 34199813]
60. UBA52+UBE2NL complex activates ZBTB12 [SIGNOR; PMID 34199813]
61. UBA52+UBE2Q1 complex activates ZBTB12 [SIGNOR; PMID 34199813]
62. UBA52+UBE2Q2 complex activates ZBTB12 [SIGNOR; PMID 34199813]
63. UBA52+UBE2R2 complex activates ZBTB12 [SIGNOR; PMID 34199813]
64. UBA52+UBE2S complex activates ZBTB12 [SIGNOR; PMID 34199813]
65. UBA52+UBE2T complex activates ZBTB12 [SIGNOR; PMID 34199813]
66. UBA52+UBE2U complex activates ZBTB12 [SIGNOR; PMID 34199813]
67. UBA52+UBE2V1 complex activates ZBTB12 [SIGNOR; PMID 34199813]
68. UBA52+UBE2V2 complex activates ZBTB12 [SIGNOR; PMID 34199813]
69. UBA52+UBE2W complex activates ZBTB12 [SIGNOR; PMID 34199813]
70. UBA52+UBE2Z complex activates ZBTB12 [SIGNOR; PMID 34199813]
71. UBB+UBE2A complex activates ZBTB12 [SIGNOR; PMID 34199813]
72. UBB+UBE2B complex activates ZBTB12 [SIGNOR; PMID 34199813]
73. UBB+UBE2C complex activates ZBTB12 [SIGNOR; PMID 34199813]
74. UBB+UBE2D1 complex activates ZBTB12 [SIGNOR; PMID 34199813]
75. UBB+UBE2D2 complex activates ZBTB12 [SIGNOR; PMID 34199813]
76. UBB+UBE2D3 complex activates ZBTB12 [SIGNOR; PMID 34199813]
77. UBB+UBE2D4 complex activates ZBTB12 [SIGNOR; PMID 34199813]
78. UBB+UBE2E1 complex activates ZBTB12 [SIGNOR; PMID 34199813]
79. UBB+UBE2E2 complex activates ZBTB12 [SIGNOR; PMID 34199813]
80. UBB+UBE2E3 complex activates ZBTB12 [SIGNOR; PMID 34199813]
81. UBB+UBE2G1 complex activates ZBTB12 [SIGNOR; PMID 34199813]
82. UBB+UBE2G2 complex activates ZBTB12 [SIGNOR; PMID 34199813]
83. UBB+UBE2H complex activates ZBTB12 [SIGNOR; PMID 34199813]
84. UBB+UBE2I complex activates ZBTB12 [SIGNOR; PMID 34199813]
85. UBB+UBE2J1 complex activates ZBTB12 [SIGNOR; PMID 34199813]
86. UBB+UBE2J2 complex activates ZBTB12 [SIGNOR; PMID 34199813]
87. UBB+UBE2K complex activates ZBTB12 [SIGNOR; PMID 34199813]
88. UBB+UBE2L3 complex activates ZBTB12 [SIGNOR; PMID 34199813]
89. UBB+UBE2L5 complex activates ZBTB12 [SIGNOR; PMID 34199813]
90. UBB+UBE2L6 complex activates ZBTB12 [SIGNOR; PMID 34199813]
91. UBB+UBE2M complex activates ZBTB12 [SIGNOR; PMID 34199813]
92. UBB+UBE2N complex activates ZBTB12 [SIGNOR; PMID 34199813]
93. UBB+UBE2NL complex activates ZBTB12 [SIGNOR; PMID 34199813]
94. UBB+UBE2Q1 complex activates ZBTB12 [SIGNOR; PMID 34199813]
95. UBB+UBE2Q2 complex activates ZBTB12 [SIGNOR; PMID 34199813]
96. UBB+UBE2R2 complex activates ZBTB12 [SIGNOR; PMID 34199813]
97. UBB+UBE2S complex activates ZBTB12 [SIGNOR; PMID 34199813]
98. UBB+UBE2T complex activates ZBTB12 [SIGNOR; PMID 34199813]
99. UBB+UBE2U complex activates ZBTB12 [SIGNOR; PMID 34199813]
100. UBB+UBE2V1 complex activates ZBTB12 [SIGNOR; PMID 34199813]
101. UBB+UBE2V2 complex activates ZBTB12 [SIGNOR; PMID 34199813]
102. UBB+UBE2W complex activates ZBTB12 [SIGNOR; PMID 34199813]
103. UBB+UBE2Z complex activates ZBTB12 [SIGNOR; PMID 34199813]
104. UBC+UBE2A complex activates ZBTB12 [SIGNOR; PMID 34199813]
105. UBC+UBE2B complex activates ZBTB12 [SIGNOR; PMID 34199813]
106. UBC+UBE2C complex activates ZBTB12 [SIGNOR; PMID 34199813]
107. UBC+UBE2D1 complex activates ZBTB12 [SIGNOR; PMID 34199813]
108. UBC+UBE2D2 complex activates ZBTB12 [SIGNOR; PMID 34199813]
109. UBC+UBE2D3 complex activates ZBTB12 [SIGNOR; PMID 34199813]
110. UBC+UBE2D4 complex activates ZBTB12 [SIGNOR; PMID 34199813]
111. UBC+UBE2E1 complex activates ZBTB12 [SIGNOR; PMID 34199813]
112. UBC+UBE2E2 complex activates ZBTB12 [SIGNOR; PMID 34199813]
113. UBC+UBE2E3 complex activates ZBTB12 [SIGNOR; PMID 34199813]
114. UBC+UBE2G1 complex activates ZBTB12 [SIGNOR; PMID 34199813]
115. UBC+UBE2G2 complex activates ZBTB12 [SIGNOR; PMID 34199813]
116. UBC+UBE2H complex activates ZBTB12 [SIGNOR; PMID 34199813]
117. UBC+UBE2I complex activates ZBTB12 [SIGNOR; PMID 34199813]
118. UBC+UBE2J1 complex activates ZBTB12 [SIGNOR; PMID 34199813]
119. UBC+UBE2J2 complex activates ZBTB12 [SIGNOR; PMID 34199813]
120. UBC+UBE2K complex activates ZBTB12 [SIGNOR; PMID 34199813]
121. UBC+UBE2L3 complex activates ZBTB12 [SIGNOR; PMID 34199813]
122. UBC+UBE2L5 complex activates ZBTB12 [SIGNOR; PMID 34199813]
123. UBC+UBE2L6 complex activates ZBTB12 [SIGNOR; PMID 34199813]
124. UBC+UBE2M complex activates ZBTB12 [SIGNOR; PMID 34199813]
125. UBC+UBE2N complex activates ZBTB12 [SIGNOR; PMID 34199813]
126. UBC+UBE2NL complex activates ZBTB12 [SIGNOR; PMID 34199813]
127. UBC+UBE2Q1 complex activates ZBTB12 [SIGNOR; PMID 34199813]
128. UBC+UBE2Q2 complex activates ZBTB12 [SIGNOR; PMID 34199813]
129. UBC+UBE2R2 complex activates ZBTB12 [SIGNOR; PMID 34199813]
130. UBC+UBE2S complex activates ZBTB12 [SIGNOR; PMID 34199813]
131. UBC+UBE2T complex activates ZBTB12 [SIGNOR; PMID 34199813]
132. UBC+UBE2U complex activates ZBTB12 [SIGNOR; PMID 34199813]
133. UBC+UBE2V1 complex activates ZBTB12 [SIGNOR; PMID 34199813]
134. UBC+UBE2V2 complex activates ZBTB12 [SIGNOR; PMID 34199813]
135. UBC+UBE2W complex activates ZBTB12 [SIGNOR; PMID 34199813]
136. UBC+UBE2Z complex activates ZBTB12 [SIGNOR; PMID 34199813]
137. FOXP3 (Forkhead box protein P3) regulates transcription of ZBTB12 [HTRIdb; PMID 20554955]

Intercellular roles and location: intracellular